# beta-tectorin
KEGG ortholog K25702
Symbol: TECTB

[Diseases]
  Deafness, autosomal dominant (H00604)

[Functional classification]
  KEGG Orthology (KO) > Brite Hierarchies > Protein families: signaling and cellular processes > Cilium and associated proteins
  Cilium and associated proteins > Other cilia and associated proteins > Stereociliary proteins

[Genes in model organisms]
  Homo sapiens (human): TECTB
  Mus musculus (house mouse): Tectb
  Rattus norvegicus (rat): Tectb
  Danio rerio (zebrafish): tectb

[References]
  Legan PK et al. The mouse tectorins. Modular matrix proteins of the inner ear homologous to components of the sperm-egg adhesion system. J Biol Chem 272:8791-801 (1997) PMID:9079715
